Enzyme: (2-aminoethyl)phosphonate cytidylyltransferase
EC 2.7.7.107
Class: Transferases > Transferring phosphorus-containing groups > Nucleotidyltransferases
Systematic name: CTP:(2-aminoethyl)phosphonate cytidylyltransferase
Also called: pntC (gene name)

## Reaction
- CTP + (2-aminoethyl)phosphonate = diphosphate + CMP-(2-aminoethyl)phosphonate

## Reactions in KEGG
- CTP + 2-Aminoethylphosphonate <=> Diphosphate + CMP-2-aminoethylphosphonate (R04247)

## Substrates
- CTP; (2-aminoethyl)phosphonate

## Products
- diphosphate; CMP-2-aminoethylphosphonate

## Pathways
- Phosphonate and phosphinate metabolism (map00440)
- Metabolic pathways (map01100)

## Comment
- This bacterial enzyme activates (2-aminoethyl)phosphonate for incorporation into cell wall phosphonoglycans and phosphonolipids, much like EC 2.7.7.15, choline-phosphate cytidylyltransferase, activates phosphocholine for the same purpose.

## Orthologs
- (2-aminoethyl)phosphonate cytidylyltransferase (pntC, K25574)

## History
- EC 2.7.7.107 created 2021

## References
- Rice K et al. The predominance of nucleotidyl activation in bacterial phosphonate biosynthesis. Nat Commun 10:3698 (2019) PMID:31420548
